inositol-polyphosphate 5-phosphatase
Rhea reaction RHEA:19797

Enzyme classification: EC 3.1.3.56, inositol-polyphosphate 5-phosphatase
Equation: 1D-myo-inositol 1,4,5-trisphosphate + H2O = 1D-myo-inositol 1,4-bisphosphate + phosphate
Left side:
- 1D-myo-inositol 1,4,5-trisphosphate [1D-myo-inositol 1,4,5-trisphosphate(6−)]: CHEBI:203600; formula C6H9O15P3, charge -6; SMILES O=P([O-])([O-])O[C@@H]1[C@H](O)[C@H](O)[C@@H](OP(=O)([O-])[O-])[C@H](OP(=O)([O-])[O-])[C@H]1O
- H2O [water]: CHEBI:15377; formula H2O, charge 0; SMILES O
Right side:
- 1D-myo-inositol 1,4-bisphosphate [1D-myo-inositol 1,4-bisphosphate(4−)]: CHEBI:58282; formula C6H10O12P2, charge -4; SMILES O=P([O-])([O-])O[C@H]1[C@H](O)[C@@H](O)[C@H](OP(=O)([O-])[O-])[C@@H](O)[C@H]1O
- phosphate [hydrogenphosphate]: CHEBI:43474; formula HO4P, charge -2; SMILES O=P([O-])([O-])O
Reaction SMILES (left to right): O=P([O-])([O-])O[C@@H]1[C@H](O)[C@H](O)[C@@H](OP(=O)([O-])[O-])[C@H](OP(=O)([O-])[O-])[C@H]1O.[H]O[H]>>O=P([O-])([O-])O[C@H]1[C@H](O)[C@@H](O)[C@H](OP(=O)([O-])[O-])[C@@H](O)[C@H]1O.O=P([O-])([O-])O
Status: approved, chemically balanced.
Gene Ontology function: GO:0052658 inositol-1,4,5-trisphosphate 5-phosphatase activity
Cross-references: MetaCyc 3.1.3.56-RXN; Reactome R-HSA-1855174.4; Reactome R-HSA-1855222.4; KEGG R03394

Enzymes curated in Swiss-Prot (36 proteins, 9 organisms):
- Arabidopsis thaliana (Mouse-ear cress): IP5P12, Type I inositol polyphosphate 5-phosphatase 12 (O80560; experimental; PMID:15574849); IP5P1, Type I inositol polyphosphate 5-phosphatase 1 (Q84MA2; experimental; PMID:11402208); IP5P15, Type II inositol polyphosphate 5-phosphatase 15 (Q84W55; experimental; PMID:15539468); IP5P2, Type I inositol polyphosphate 5-phosphatase 2 (Q9FUR2; experimental; PMID:11340187); IP5P14, Type II inositol polyphosphate 5-phosphatase 14 (Q9SKB7; experimental; PMID:15574849); IP5P13, Type I inositol polyphosphate 5-phosphatase 13 (Q9SYK4; experimental; PMID:15574849)
- Canis lupus familiaris (Dog) (Canis familiaris): INPP5A, Inositol polyphosphate-5-phosphatase A (Q29467; physiological direction left-to-right; experimental; PMID:8198557)
- Homo sapiens (Human): SYNJ2, Polyphosphatidylinositol phosphatase SYNJ2 (O15056; physiological direction left-to-right; experimental; PMID:40969890); SYNJ1, Polyphosphatidylinositol phosphatase SYNJ1 (O43426; physiological direction left-to-right; experimental; PMID:33349335, PMID:40969890); INPP5B, Type II inositol 1,4,5-trisphosphate 5-phosphatase (P32019; experimental; PMID:7721860); OCRL, Inositol polyphosphate 5-phosphatase OCRL (Q01968; physiological direction left-to-right; experimental; PMID:15474001, PMID:40969890, PMID:7761412); INPP5A, Inositol polyphosphate-5-phosphatase A (Q14642; physiological direction left-to-right; experimental; PMID:40969890, PMID:8013665, PMID:8626616, PMID:8769125); INPP5J, Phosphatidylinositol 4,5-bisphosphate 5-phosphatase A (Q15735; physiological direction left-to-right; by similarity); INPP5D, Phosphatidylinositol 3,4,5-trisphosphate 5-phosphatase 1 (Q92835; physiological direction left-to-right; experimental; PMID:40969890); INPP5K, Inositol polyphosphate 5-phosphatase K (Q9BT40; physiological direction left-to-right; experimental; PMID:10753883, PMID:28190456, PMID:28190459); INPP5E, Phosphatidylinositol polyphosphate 5-phosphatase type IV (Q9NRR6; physiological direction left-to-right; experimental; PMID:40969890)
- Mus musculus (Mouse): Inpp5j, Phosphatidylinositol 4,5-bisphosphate 5-phosphatase A (P59644; physiological direction left-to-right; by similarity); Ocrl, Inositol polyphosphate 5-phosphatase OCRL (Q6NVF0; physiological direction left-to-right; by similarity); Inpp5a, Inositol polyphosphate-5-phosphatase A (Q7TNC9; physiological direction left-to-right; experimental; PMID:26051944); Inpp5k, Inositol polyphosphate 5-phosphatase K (Q8C5L6; experimental; PMID:22247557, PMID:22751929); Synj1, Polyphosphatidylinositol phosphatase SYNJ1 (Q8CHC4; physiological direction left-to-right; by similarity); Inpp5b, Type II inositol 1,4,5-trisphosphate 5-phosphatase (Q8K337; experimental; PMID:9525932); Synj2, Polyphosphatidylinositol phosphatase SYNJ2 (Q9D2G5; physiological direction left-to-right; by similarity); Inpp5d, Phosphatidylinositol 3,4,5-trisphosphate 5-phosphatase 1 (Q9ES52; physiological direction left-to-right; by similarity); Inpp5e, Phosphatidylinositol polyphosphate 5-phosphatase type IV (Q9JII1; physiological direction left-to-right; by similarity)
- Rattus norvegicus (Rat): Ocrl, Inositol polyphosphate 5-phosphatase OCRL (D3ZGS3; physiological direction left-to-right; by similarity); Inpp5a, Inositol polyphosphate-5-phosphatase A (D3ZZX1; physiological direction left-to-right; experimental; PMID:8626616); Synj2, Polyphosphatidylinositol phosphatase SYNJ2 (O55207; physiological direction left-to-right; experimental; PMID:9388224); Inpp5d, Phosphatidylinositol 3,4,5-trisphosphate 5-phosphatase 1 (P97573; physiological direction left-to-right; by similarity); Synj1, Polyphosphatidylinositol phosphatase SYNJ1 (Q62910; physiological direction left-to-right; experimental; PMID:8552192, PMID:9710239); Inpp5j, Phosphatidylinositol 4,5-bisphosphate 5-phosphatase A (Q9JMC1; physiological direction left-to-right; experimental; PMID:10593988); Inpp5e, Phosphatidylinositol polyphosphate 5-phosphatase type IV (Q9WVR1; physiological direction left-to-right; by similarity)
- Bos taurus (Bovine): SYNJ1, Polyphosphatidylinositol phosphatase SYNJ1 (O18964; physiological direction left-to-right; by similarity)
- Caenorhabditis elegans: ipp-5, Probable type I inositol 1,4,5-trisphosphate 5-phosphatase (Q17848)
- Pan troglodytes (Chimpanzee): INPP5E, Phosphatidylinositol polyphosphate 5-phosphatase type IV (A0FI79; physiological direction left-to-right; by similarity)
- Xenopus laevis (African clawed frog): inpp5d, Phosphatidylinositol 3,4,5-trisphosphate 5-phosphatase 1 (Q6P4S2; physiological direction left-to-right; by similarity)

Literature: PMID:36589890, PMID:33349335, PMID:11402208, PMID:10593988, PMID:8769125, PMID:15574849, PMID:10753883
